Fbxw8 (MGI:MGI:1923041)
GO-CAM causal activity model. Organism: Mus musculus.

Annotated activities:
- Fbxw8 acts causally upstream of or within spongiotrophoblast layer development (results in development of extraembryonic component) [mutant phenotype: PMID 16880526]
- Fbxw8 acts causally upstream of or within labyrinthine layer blood vessel development (results in development of extraembryonic component) [mutant phenotype: PMID 16880526]
- Fbxw8 acts causally upstream of or within ubiquitin-dependent protein catabolic process [curator inference: PMID 16880526]
- Fbxw8 has protein binding; input Cul7 [physical interaction: PMID 16880526]
- Fbxw8 has protein binding; input Skp1 [physical interaction: PMID 16880526]
Other statements:
- Fbxw8 (part of SCF ubiquitin ligase complex) [physical interaction: PMID 16880526]